# Lacrimo-auriculo-dento-digital syndrome
KEGG disease H00642
Also called: LADD syndrome; Levy-Hollister syndrome
Category: Congenital malformation

Lacrimo-auriculo-dento-digital (LADD) syndrome is an autosomal dominant disorder characterized by hypoplasia or aplasia of the lacrimal and salivary glands, cup shaped pinnae with sensorineural deafness, dental abnormalities with small teeth, and radial ray abnormalities in hands.

## Genes
  (LADD1) FGFR2 (fibroblast growth factor receptor 2)
  (LADD2) FGFR3 (fibroblast growth factor receptor 3)
  (LADD3) FGF10 (fibroblast growth factor 10)

## Pathways
  Calcium signaling pathway (hsa04020)
  PI3K-Akt signaling pathway (hsa04151)
  MAPK signaling pathway (hsa04010)
  Regulation of actin cytoskeleton (hsa04810)
  Rap1 signaling pathway (hsa04015)
  Endocytosis (hsa04144)
  Signaling pathways regulating pluripotency of stem cells (hsa04550)

## Classification
  Human diseases in ICD-11 classification > 20 Developmental anomalies > Multiple developmental anomalies or syndromes > LD27  Syndromes with skin or mucosal anomalies as a major feature

## Cross-references
  ICD-11: LD27.0Y
  MeSH: C538132
  OMIM: 149730 620192 620193

## References
  Lacombe D et al. Split hand/split foot deformity and LADD syndrome in a family: overlap between the EEC and LADD syndromes. J Med Genet 30:700-3 (1993) PMID:8411061
  Shams I et al. Lacrimo-auriculo-dento-digital syndrome is caused by reduced activity of the fibroblast growth factor 10 (FGF10)-FGF receptor 2 signaling pathway. Mol Cell Biol 27:6903-12 (2007) PMID:17682060 [FGF10, FGFR2]
  Rohmann E et al. Mutations in different components of FGF signaling in LADD syndrome. Nat Genet 38:414-7 (2006) PMID:16501574 [FGF10, FGFR2, FGFR3]
